MNXR181553: alcohol dehydrogenase [NAD(P)+]

Reaction: NADH + H(+) + levopimaradienal = abieta-7,13-dien-18-ol + NAD(+)
Mass and charge balanced.
Compounds:
- NADH (MNXM10; chebi:57945), C21H27N7O14P2, charge -2, SMILES NC(=O)C1=CN([C@@H]2O[C@H](COP(=O)([O-])OP(=O)([O-])OC[C@H]3O[C@@H](N4C=NC5=C4N=CN=C5N)[C@H](O)[C@@H]3O)[C@@H](O)[C@H]2O)C=CC1
- H(+) (MNXM1; mnx:PROTON), H, charge 1, SMILES [H+]
- levopimaradienal (MNXM734867; metacycM:CPD-8707), C20H30O, charge 0, SMILES CC(C)C1=CC[C@H]2C(=C1)CCC1[C@]2(C)CCC[C@@]1(C)C=O
- abieta-7,13-dien-18-ol (MNXM731892; chebi:29510), C20H32O, charge 0, SMILES CC(C)C1=CC2=CC[C@H]3[C@](C)(CO)CCC[C@]3(C)[C@H]2CC1
- NAD(+) (MNXM8; chebi:57540), C21H26N7O14P2, charge -1, SMILES NC(=O)C1=CC=C[N+]([C@@H]2O[C@H](COP(=O)([O-])OP(=O)([O-])OC[C@H]3O[C@@H](N4C=NC5=C4N=CN=C5N)[C@H](O)[C@@H]3O)[C@@H](O)[C@H]2O)=C1
EC numbers: 1.1.1.71 (alcohol dehydrogenase [NAD(P)(+)])

The same reaction in each source database:
- ModelSEED rxn36227 (alcohol dehydrogenase [NAD(P)+]; ALCOHOL-DEHYDROGENASE-NADP+-RXN.c.metaexp.CPD-8691_CPD-8707_NAD_NADH; alcohol dehydrogenase [NAD(P)]; alcohol:NAD(P)+ oxidoreductase; aldehyde reductase (NADPH/NADH); retinal reductase): NAD + Abietol = NADH + H+ + levopimaradienal
